# Flindokalner (USAN/INN)
KEGG drug D04192
Also called: Maxipost (TN)

## Properties
Formula: C16H10ClF4NO2
Exact mass: 359.0336
Mol weight: 359.70

## Efficacy
Neuroprotectant, Potassium channel modulator

## Targets
KCNQ
KCNMB1

## Pathways of the targets
Vascular smooth muscle contraction (hsa04270)
Cholinergic synapse (hsa04725)

## Classification
Target-based classification of drugs > Ion channels > Voltage-gated ion channels > Potassium channels > KCNQ
Target-based classification of drugs > Ion channels > Voltage-gated ion channels > Potassium channels > KCNMB1

## Comment
opener of large conductance, calcium-activated (maxi-K) K+ channels
Same as: C13830

## Cross-references
CAS: 187523-35-9
PubChem: 47206138
ChEBI: 34548
LigandBox: D04192
